Reaction: S-adenosyl-L-homocysteine (MNXM1102167) + 2 H(+) (MNXM1) + Mg-protoporphyrin IX 13-monomethyl ester (MNXM741289) = S-adenosyl-L-methionine (MNXM1363767) + magnesium protoporphyrin (MNXM732748)
Mass and charge balanced.
Compounds:
- S-adenosyl-L-homocysteine (MNXM1102167; chebi:57856), C14H20N6O5S, charge 0, SMILES NC1=NC=NC2=C1N=CN2[C@@H]1O[C@H](CSCC[C@H]([NH3+])C(=O)[O-])[C@@H](O)[C@H]1O
- H(+) (MNXM1; mnx:PROTON), H, charge 1, SMILES [H+]
- Mg-protoporphyrin IX 13-monomethyl ester (MNXM741289; chebi:60491), C35H33MgN4O4, charge -1, SMILES C=CC1=C(C)C2=CC3=[N+]4C(=CC5=C(CCC(=O)OC)C(C)=C6C=C7C(C=C)=C(C)C8=[N+]7[Mg-2]4(N2C1=C8)N65)C(CCC(=O)[O-])=C3C
- S-adenosyl-L-methionine (MNXM1363767; chebi:59789), C15H23N6O5S, charge 1, SMILES C[S+](CC[C@H]([NH3+])C(=O)[O-])C[C@H]1O[C@@H](N2C=NC3=C2N=CN=C3N)[C@H](O)[C@@H]1O
- magnesium protoporphyrin (MNXM732748; chebi:15431), C34H32MgN4O4, charge 0, SMILES C=CC1=C(C)C2=CC3=C(C=C)C(C)=C4C=C5C(C)=C(CCC(=O)O)C6=[N+]5[Mg-2]5(N7C(=CC1=[N+]25)C(C)=C(CCC(=O)O)C7=C6)N43

The same reaction in each source database:
- KEGG: S-Adenosyl-L-methionine + Magnesium protoporphyrin <=> S-Adenosyl-L-homocysteine + Magnesium protoporphyrin monomethyl ester

Names: S-adenosyl-L-methionine:magnesium-protoporphyrin-IX O-methyltransferase; magnesium protoporphyrin IX methyltransferase
EC numbers: 2.1.1.11 (magnesium protoporphyrin IX methyltransferase)
Source identifiers: KEGG R04237
MetaNetX MNXR145699
